PPP1R12A: pathway-derived functional interactions
Reactome functional interaction network. Organism: Homo sapiens.

PPP1R12A acts on [activation, catalysis] PLK1.
PPP1R12A acts on [activation] MYL2.
PPP1R12A inhibits (-) [inhibition] CALM3, CIT, MYLK, RAC1.
PPP1R12A inhibits (-) and is acted on by [catalysis, inhibition] RHOA, RHOB, RHOC.
PPP1R12A is acted on by [activation, catalysis] ROCK1, ROCK2.
PPP1R12A is acted on by [activation] ILK, OPTN.
PPP1R12A is functionally linked, without direction, to [catalysis, inhibition] MYH10, MYH11, MYH14, MYH9, MYL12B, MYL6, MYL9, PAK1.
PPP1R12A is functionally linked, without direction, to [same complex, shared input] PPP1R14A.
PPP1R12A is functionally linked, without direction, to [same complex] PPP1CB, PPP1R12B.